maackiain conjugates interconversion (MetaCyc pathway)

7 reactions in ModelSEED biochemistry, ordered through shared intermediates.

1. UDP-glucose + (-)-Maackiain => UDP + H+ + Trifolirhizin
  UDP-glucose:isoflavone 7-O-beta-D-glucosyltransferase, rxn07567; EC 2.4.1.170; dG'0 -18.4 +/- 0.5 kcal/mol (eQuilibrator)
2. H2O + ATP + Malonyl-CoA + Trifolirhizin <=> CoA + PPi + AMP + H+ + (-)-maackiain-3-O-glucoside-6''-malonate
  RXN-4320.c, rxn23929; EC 2.3.1.115; dG'0 -9.1 +/- 0.6 kcal/mol (eQuilibrator)
3. H2O + (-)-maackiain-3-O-glucoside-6''-malonate => H+ + Malonate + Trifolirhizin
  RXN-4321.c, rxn23930; dG'0 -6.1 +/- 0.6 kcal/mol (eQuilibrator)
4. Malonyl-CoA + Trifolirhizin <=> CoA + (-)-maackiain-3-O-glucoside-6''-malonate
  unnamed reaction, rxn44573; dG'0 0.7 +/- 0.6 kcal/mol (eQuilibrator)
5. (-)-Maackiain + UDP-GLUCOSE => UDP + H+ + Trifolirhizin
  RXN-4319.c, rxn23928; EC 2.4.1.170; dG'0 -19.1 +/- 0.4 kcal/mol (eQuilibrator)
6. beta-D-Glucose + (-)-Maackiain => H2O + Trifolirhizin
  (-)-maackiain-3-O-glucoside beta-glucosidase, rxn23931; dG'0 -13.9 +/- 0.4 kcal/mol (eQuilibrator)
7. D-Glucose + (-)-Maackiain => H2O + Trifolirhizin
  unnamed reaction, rxn45247; dG'0 -13.8 +/- 0.4 kcal/mol (eQuilibrator)

Classes: Interconversions; Isoflavonoid Phytoalexin Biosynthesis; Isoflavonoid Biosynthesis; Phytoalexin Biosynthesis; Activation/Inactivation/Interconversion; Flavonoid Biosynthesis; Phenylpropanoid Derivative Biosynthesis; Secondary Metabolite Biosynthesis